Drug: Troxerutin (INN)
KEGG drug D07180

## Properties
* Formula: C33H42O19
* Exact mass: 742.2320
* Mol weight: 742.67
* Source: Sophora japonica

## Efficacy
* Vascular protectant

## Classification
* Anatomical Therapeutic Chemical (ATC) classification > C CARDIOVASCULAR SYSTEM > C05 VASOPROTECTIVES > C05C CAPILLARY STABILIZING AGENTS > C05CA Bioflavonoids > C05CA04 Troxerutin

## Comment
* Bioflavonoid
* ATC code: C05CA04

## Cross-references
* CAS: 7085-55-4
* PubChem: 51091518
* LigandBox: D07180
* NIKKAJI: J9.645H
